Protein neddylation in Yarrowia lipolytica (strain CLIB 122 / E 150) (Yeast) (Candida lipolytica)

Class: Protein modification

Member: NEDD8-conjugating enzyme UBC12, gene UBC12 (YALI0D07890g), UniProt Q6C9W0, EC 2.3.2.34
  [E1 NEDD8-activating enzyme]-S-[NEDD8 protein]-yl-L-cysteine + [E2 NEDD8-conjugating enzyme]-L-cysteine = [E1 NEDD8-activating enzyme]-L-cysteine + [E2 NEDD8-conjugating enzyme]-S-[NEDD8-protein]-yl-L-cysteine.
